# The Uncharacterized Bacterial 5 TMS Protein-1 (UBP1) Family (TC 9.B.238)

Transporter Classification Database family. Class 9: Incompletely Characterized Transport Systems; subclass 9.B: Putative transport proteins.

The Uncharacterized Bacterial 5 TMS Protein-2 (UBP1) Family This family consists of proteins with fairly uniform topologies with N-terminal transmembrane domains with 5 or 6 TMSs followed by C-terminal hydrophilic domains of variable sizes. Proteins from uncultured bacterial are much more similar to each other than to proteins from cultured bacteria. However, sensor histidine kinases with N-terminal integral membrane domains were found from cultured bacteria. The former were put into TC subfamily 9.B.238.1 with the latter being included in TC subfamily 9.B.238.2. The putative ABC transporters retrieved with low scores in the BLAST searches were included in ABC family 3.A.1.103, members 6, 7 and 8. Thus, some of the uncharacterized members of this family are probably sensor kinases, but some may be transporters. They are related to some members of TC family 9.B.259.2 which may also be histidine sensor kinases.